Signaling mechanisms underlying aberrant vascular remodeling in the uterus after DENV-2 infection
Uterine natural killer cell-mediated immune imbalance impairs uterine vascular remodeling and contributes to adverse pregnancy outcomes in dengue virus-infected mice. Feiyang Xue, et al. Microbiol Spectr. 2026 Jun;14(6). PMC13228072, F12

Signaling mechanisms underlying aberrant vascular remodeling in the uterus after DENV-2 infection. Normal pregnancy: Under normal conditions, uterine natural killer (uNK) cells, peripheral blood NK (pbNK) cells, and monocytes/macrophages (Mon_Macro) work in concert to maintain uterine homeostasis and support normal vascular remodeling. DENV-induced abnormal pregnancy: DENV-2 infection triggers a pathological cascade leading to aberrant vascular remodeling and fetal growth restriction. This process is driven by uNK cells—particularly the uNK2 subset—which aberrantly activate monocytes/macrophages (Mon_Macro) via the SPP1–CD44 signaling pathway. Subsequently, these activated Mon_Macro secrete neutrophil (NE)-attracting chemokines, including CXCL2, promoting NE infiltration. This influx of NE ultimately causes uterine tissue damage, impairs vascular remodeling, and results in fetal growth restriction

Automatic matches of the figure's words to Homo sapiens gene names (unchecked): SPP1, CD44, CXCL2
Automatic matches of the figure's words to Mus musculus gene names (unchecked): Spp1, Cd44, Cxcl2
